TRBV28 (Homo sapiens): relations recorded in Comparative Toxicogenomics Database

TRBV28 is affected by sodium arsenite [PMID 29301061].